Pathway figure: Genistein inhibits critical pathways in cancer invasion
Paper: Inhibition of cancer cell invasion and metastasis by genistein. Janet M. Pavese, et al. Cancer Metastasis Rev. 2010 Sep;29(3):465-482. PMC2933845, Fig. 4
Possible Homo sapiens genes, matched automatically to the figure's text: SMAD3, SMAD1, MAPKAPK2

Caption: Genistein inhibits critical pathways in cancer invasion. Our group has demonstrated that genistein can specifically target MEK4. This inhibition results in inactivation of the MEK4 pathway, decreased MMP-2 production, and decreased cell invasion. Genistein also activates Smad1, which is activated by the endoglin signaling pathway, and causes decreased cell invasion. Additionally, genistein inhibits FAK activation, resulting in increased cell adhesion. At this time, it is unclear whether the activation of Smad1 and FAK are due to genistein’s inhibition of MEK4 or via a different signaling mechanism
